Target family: MSN subfamily
Class: enzyme

Members:
mitogen-activated protein kinase kinase kinase kinase 4: MAP4K4 (mitogen-activated protein kinase kinase kinase kinase 4)
misshapen like kinase 1: MINK1 (misshapen like kinase 1)
Nik related kinase: NRK (Nik related kinase)
TRAF2 and NCK interacting kinase: TNIK (TRAF2 and NCK interacting kinase)